Hypothetical OT signaling pathways targeting the cytoplasmic membrane and the nucleus in cardiomyocytes
Oxytocin Downregulates the CaV1.2 L-Type Ca2+ Channel via Gi/cAMP/PKA/CREB Signaling Pathway in Cardiomyocytes. Masaki Morishima, et al. Membranes (Basel). 2021 Apr;11(4):234. PMC8066716, F6

Schematic diagram of hypothetical OT signaling pathways targeting the cytoplasmic membrane and the nucleus in cardiomyocytes. OT-mediated downregulation of the L-type Ca2+ channel Cav1.2 expression through a reduction of CREB phosphorylation.

Text mining of the figure suggests these Homo sapiens genes: GNAL, GNAS, PRKACG, PRKAR1A, PRKAR2A, PRKAR2B, PRKACA, PRKACB, PRKAR1B, ATF2, CREB5, CREB3, CREB3L3, ATF1, CREB1, CREM, CREB3L2, CREB3L1, CREB3L4
